Candidate Homo sapiens genes, from OCR of the figure and alias matching: FH, C5, C3, PRL, RPE

Caption: Schematic for alternative complement pathway activity in fHm/m/fP−/− mice. (A) The fH truncation mutation impaired cell surface attachment and also caused low level expression of fH, resulting in uncontrolled AP complement activation in the fluid phase with near complete C3 and C5 depletion. The fH mutation combined with the fP- knockout reduced fluid phase C3 and C5 consumption and elevated plasma C3 and C5 levels. (B) With a low level of truncated fH and impaired fH function, excess AP complement activation occurred in an fP-independent manner, leading to C3b accumulation in the PR IS/OS and sub-RPE/BrM region and terminal complement-mediated local tissue injury. The anti-C5 antibody used in our experiments likely impaired MAC formation, resulting in decreased hypopigmented spots on fundus imaging and improved ERG amplitudes. PRL, PR layer.
Paper: Retinal Basal Laminar Deposits in Complement fH/fP Mouse Model of Dense Deposit Disease. Delu Song, et al. Invest Ophthalmol Vis Sci. 2018 Jul;59(8):3405-3415. PMC6040236, F7
Pathway figure: Schematic for alternative complement pathway activity in fHm/m/fP−/− mice
